Pathway figure: Cellular RNA-sensing pathways
Paper: RNA-triggered innate immunity: friend and foe. Maike Henschel, et al. Front Genet. 2026 Feb 23;17(NA). PMC12968011, F1
Possible Homo sapiens genes, matched automatically to the figure's text: TLR3, TLR7, TLR8, IFIT1, MAVS
Possible Mus musculus genes, matched automatically to the figure's text: Tlr3, Tlr7, Tlr8, Ifit1, Mavs

Caption: Overview of cellular RNA-sensing pathways. Cells are equipped with endosomal RNA sensors, Toll-like receptors (TLRs), and Cytosolic RNA sensors, RIG-I-like receptors (RLRs). TLR3 senses double-stranded RNA (dsRNA), while TLR7 and TLR8 sense single-stranded RNA (ssRNA). The RLRs RIG-I and MDA5 have a stronger affinity for dsRNA than ssRNA. MDA5 detects longer dsRNAs, while RIG-I is activated by shorter dsRNA structures and uncapped 5′ triphosphate ends. RNA sensing via TLRs and RLRs triggers a signaling cascade leading to the transcription of type-I interferons (IFNs). Secretion of type-I IFNs leads to autocrine and paracrine signaling, inducing interferon-stimulated gene (ISG) expression via the JAK-STAT pathway. This mechanism needs to be highly regulated to prevent a harmful inflammatory response against endogenous RNA while allowing recognition of, and effective defense against, exogenous RNA, thereby striking a balance between effective immune defense and pathological autoimmunity. Created in BioRender (https://BioRender.com/5wibkrr)
